L-proline biosynthesis in Rippkaea orientalis (strain PCC 8801 / RF-1) (Cyanothece sp. (strain PCC 8801))

Class: Amino-acid biosynthesis

Sub-pathway: L-glutamate 5-semialdehyde from L-glutamate
Step 1 of 2: Glutamate 5-kinase, gene proB (PCC8801_0986), UniProt B7JZW9, EC 2.7.2.11
  L-glutamate + ATP = L-glutamyl 5-phosphate + ADP [RHEA:14877]
  Location: Cytoplasm
  Function: Catalyzes the transfer of a phosphate group to glutamate to form L-glutamate 5-phosphate.
  Evidence for the pathway: by sequence model
